Curated chemical-gene interactions, Comparative Toxicogenomics Database
Organism: Gallus gallus

The compound results in increased expression of mRNA:
- CYP1A1, CYP1A5 (PMID 20682327)

Compound: Hexachlorobenzene (MeSH D006581)
